# Trl (Trithorax-like) (part 2 of 2)

Organism: Drosophila melanogaster
Source: DroID transcription factor to gene interactions

Targets from modENCODE-24-JAN-11, continued:
tal-3A, puml, Gclc, CG8516, ball, Lint-1, Exn, Obp56g, CG5174, CG6073, gd, CG42565, waw, CG9902, Cul2, Vta1, dbo, Coq9, CG32767, Agpat2, FBgn0033359, CG2841, CG7565, CG9628, Prx3,
CG9016, ssp, CG2747, CG8924, Rrp40, CG32369, Cyt-c1L, DAAM, FBgn0029082, CG4666, CG3301, Pex1, CG8051, bbc, Gart, FBgn0000497, CG32817, heca, CG14440, Spase22-23, robo1, msl-3, soti, pths, yem,
Cpr97Ea, CG9171, cno, CG7430, Sec20, Wdr59, CREG, FBgn0038639, CG13492, Myd88, EMC5, bonsai, TotC, CG9411, CG7884, Tsp97E, CG7408, FBgn0086901, cnn, Tim10, ed, CG7627, FBgn0261548, IscU, Mppe,
Spt6, CG8173, CG11034, Sik2, QIL1, Mtp, miple1, vib, Spf45, TP53INP, Glut4EF, CG17841, Sf3a2, cic, GlyRS, olf413, Megf8, Hap40, nemy, pnt, CG7920, east, vvl, CG31709, TAF1B,
tin, CG7156, BaraC, dnt, CG6843, osi, TM9SF2, JMJD6, shf, CG16985, CG3961, FASN1, CG2652, osp, stops, Syx18, CHKov2, moi, Meics, vig, eIF3h, Prosap, CG9485, LeuRS-m, Ythdf,
Crag, CG42518, Aplip1, Lkb1, rasp, His3.3B, Pgam5, Csk, CG2182, CG31626, Pbp49, Ak1, Hmbs, CG12320, Act57B, barr, CG13405, CG32204, mRpL38, CG7841, Rai1, CecC, NC2beta, bib, CG10352,
gkt, Kcmf1, scf, CG34288, FBgn0031821, CG2278, CG7694, CG34446, CG30383, CG14401, bip1, CG5116, CG11444, CG13690, tamo, stas, sti, mrt, CG13955, CG30429, mh, CG10866, CG4820, GstD5, SuUR,
CG8157, Nepl19, Pxn, CG8777, CG3281, GEFmeso, Doc2, CG1764, Tsp66E, Gadd45, BBS1, ATPCL, CG13077, CG10344, sqh, CG31259, Atg14, CG6340, Ntan1, CG14442, Sap-r, Sgt, mRpL34, CG6726, CG17625,
GstD6, twz, Ttc7, tay, rswl, UQCR-Q, drongo, Spt20, tmod, CG6908, Dpit47, Cyp6a22, RhoGDI, CG30411, Tapdelta, Atg7, CG2218, Oatp74D, CG10581, Xxylt, Rab40, CG15317, mnd, CG12643, Cdc5,
Alh, CG11597, CG32590, CG13284, Arl5, sals, P5cr-2, FBgn0003328, Cul5, Rbcn-3B, Tmem131, cwo, IP3K1, per, tsl, Ubr3, Dus3, RhoGAP92B, inaE, CG15209, CG12828, CG14982, Ubc4, CG7582, CG3032,
v, Nulp1, sas, CG14856, kibra, GNBP2, bi, Srp72, MnM, Corp, Dcp-1, Pex3, Pvf1, Acp95EF, Pvf2, CG33635, Spred, Timp, GstE4, Argk1, Cyt-b5-r, Rx, mRpL20, E2f1, Ncc69,
CG6707, BEAF-32, gogo, lama, fbp, Arp10, AANATL4, mip130, fs(1)h, IntS4, CG8993, PH4alphaEFB, gdl-ORF39, CG3505, CG11180, CG15059, a6, ThrRS, Pli, EMC10, CG42380, Lrpprc2, Clc, CG12236, KLHL18,
CycG, CG30015, CG18371, wor, lncRNA:CR33218, mth, LManII, Plod, Uba1, aPKC, Ugt35A1, CG5835, path, Samuel, CG5532, CG9915, cm, dlp, Mcad, Tret1-1, Taf8, rn, slmo, Him, Tengl2,
Grip128, Ars2, CG10863, Ndc80, tub, NKCC, CG6659, RpS5a, vap, c(3)G, Vps36, CG31460, kra, Oli, Aps, Nfs1, mab-21, Lsm10, CG12698, CG17715, FBgn0033075, eIF3a, CG31705, CG42676, MED8,
Atg8a, CG6398, Cth, Taf6, RpLP0-like, Ugt302K1, Nup75, Sec23, CG1572, spn-A, Cka, bark, scra, grk, dap, CG14968, P5CDh1, or, Scsalpha1, geko, Ctf4, CG33923, Glyat, CG7369, Mgstl,
Src64B, CG18178, CG13365, PpD6, CG34459, Rrp1, TM9SF3, Ugt317A1, CG14853, scaf6, Snx6, Hexo2, fat-spondin, CG13585, LManI, CG1161, cher, Pmi, MFS10, Shrm, Scamp, Gs2, I-3, fus, CG18858,
D1, ND-42, CG6066, CG13667, FBgn0031842, Dic61B, p, mRpL14, Nep1, MSBP, jp, Ykt6, Mtmr6, Mnat9, bru3, caps, Gprk2, RpL8, Atg6, CG4074, CG43693, Alp12, Spase25, CG10005, Capr,
Adar, Ac3, CG33181, GstT2, Nep3, THADA, CG13250, CG3726, ix, FER, CG12539, CG16888, exex, r, Vha68-2, CG9813, CG12896, FBgn0021818, CG2211, CG34179, bys, CG12848, Pepck1, Proc-R, FBgn0004364,
Mekk1, tth, stumps, CG32161, Rbfox1, Ptp36E, NdufA3, nAChRalpha1, CG4036, CG30283, CG7099, sty, sls, SP2353, grp, CG11686, CtsF, FBgn0035195, His2Av, Atac3, CG2162, CG8034, Rpp20, CalpB, PRL-1,
fig, odd, CG8833, Rm62, CG13375, CG42258, Ir48c, Pex13, FBgn0260388, CG11893, obst-B, Nepl21, CG34370, Pex2, CG1647, CG14567, CG18659, Or88a, CenG1A, CG3434, CG8915, WASp, Ugt302E1, CG7573, Uba5,
Fer2LCH, FBgn0039177, Sarm, TpnC25D, dmrt99B, CG31777, CG45002, rho-4, CG12016, Pino, Idh3b, CG1440, SdhC, Tim9b, Snx21, CG7115, jumu, nudC, CG11674, noi, CG31650, E(var)3-9, Dmtn, Prp19, CG9631,
CG43066, Tailor, CenB1A, stmA, PolI, tx, gpp, rux, CG30120, CG5335, Papst2, CG34203, Pcif1, CG8613, hep, CG14118, NimC1, RpS27, puf, RpL40, phtf, tey, mtSSB, CG14995, Xe7,
PTP-ER, hop, GstO3, CG11403, Unc-76, CG32195, CG7781, ALiX, Snx3, RpL36A, Wdr92, Arglu1, Ctr9, Nadk1b, CoRest, CG4511, Trm1, Polr3F, CIA30, srp, CG18301, Efr, CG5646, Smg6, Wdr62,
CycH, Mrp4, Eno, CG3008, eEF1delta, ND-ASHI, Prp5, ksh, lin, Syt14, CCT5, pxb, Glyp, Wbp2, CG14478, ABCB7, Nf-YB, ScsbetaA, HINT1, CG33230, CG8303, CG6701, bgm, PIG-C, Lsm12a,
AP-1gamma, CG2533, dsf, pHCl-1, galla-1, CG6729, Tig, FBgn0086899, JTBR, Obp56a, CG6739, CG15784, bcn92, Pstk, CG13850, CG14186, Sec31, c12.1, CG12375, puc, Dph2, ana2, Hsp70Bb, CG13082, PGAP1,
CG32452, Tg, spri, glec, lva, CG31041, Ranbp21, spidey, E5, CG9801, ATPsyngamma, FipoQ, CG3857, CG33170, CG8323, Abcd3, Ptx1, CG13937, Amph, Kah, CG43759, Pgd, lncRNA:CR30055, CG1637, Sirup,
Sec63, S6kII, Ran, Neos, dnr1, Manf, dpr14, CG32333, Xrp1, atms, CG10919, bic, ave, CG13912, l(1)G0320, CG43897, Pi4KIIalpha, Prx5, meng, CG12708, CG9577, CG14712, CG13907, dpr9, CG8814,
tant, RpL35A, IntS2, seq, CG8031, CG4022, CG31821, Mys45A, RpS15, Agxt, CG4815, CG34150, Nepl14, Abl, RSG7, FBgn0031912, Son, stac, Cont, danr, CG33229, CG4766, dmrt11E, tun, TrpRS,
Dll, kis, Aldh, MFS18, Nup214, CdGAPr, CG6168, CG10435, unc-4, twin, Srpk79D, CG5888, oys, Liprin-beta, CG7966, Adsl, CG13659, CG3436, CG15922, CG15820, clumsy, Dbx, CG5853, Rpt4, FBgn0259705,
Nup58, Cyp12d1-p, CG3529, CG17734, CG15356, tbrd-3, CG3176, 128up, CG13737, loaf, CG7737, Adgf-A, Pp2B-14D, Tis11, eEF2, NdufV3, dan, Ets21C, euc, cg, Rpn13, Ubc10, Hsf, acs, Hnf4,
CG9705, fru, CG12991, ACOX1, Wdr37, CG13921, CtBP, CG13373, CG34242, drpr, Ptpmeg, Hsp27, Vsx2, CG10011, Cnb, CG3552, Got1, tsh, Cyp311a1, Trm7-34, bdl, Pkn, Drgx, Slik, PGRP-SA,
et, CG11373, CG42381, CG7006, toy, tacc, CG5535, CG8281, Ube4A, Galphao, RpL32, inaF-C, CG42445, CG10428, Mov10, wds, Mst57Dc, TTLL5, bai, dpn, Tmf, aop, eve, CG33332, eIF3e,
twe, CG13000, pes, Nckx30C, Acadvl, CG31886, EndoB, BCAS2, papi, ine, CG14451, BCL7-like, CG10939, Vlet, lbl, Gr59f, Spp, CG4942, Blm, br, XNP, Paip2, Polr2E, Edem2, CG13455,
Gel, CG1824, uzip, kn, CG1674, CG3548, Cpsf100, Kdm3, CG2017, Nup62, BORCS6, CG8067, Reg-5, CG6761, drm, Mondo, omd, kek5, Lk6, CG1486, RhoGAP54D, ImpE3, CRIF, AnxB10, CG1648,
hzg, zf30C, CG18273, CG1910, upd3, ZIPIC, l(1)10Bb, CG18473, CycB, CG15412, NijA, Acbp1, mop, hang, Cdk4, Ldh, Rbp6, fl(2)d, GM130, CanB2, Cyp4e2, HSPC300, fog, HisT, Con,
Pp1alpha-96A, Asciz, CG14629, Gs1l, zld, CG32425, mRpL47, Uev1A, lin-28, dtn, CG10660, CG2812, Men, CG6006, Coa8, velo, CG9945, Idh, CG1544, BicD, CG3719, CG4676, Ric, lilli, Septin5,
SNRPG, CG3040, CG30273, Snoo, chb, Ppa, Rip11, Atx-1, CG7720, bves, CG10597, CG8026, SF2, CG15739, CAH3, Gapdh2, Polr3K, Remo, Itgbn, CG10089, achi, Stip1, CG1677, phol, CG4455,
CG6654, CG30105, CG11382, lectin-46Ca, CG13510, Mi-2, yip2, Adck5, Fer3, abd-A, lig, Rcd2, CG3253, CG9784, Naprt, GMF, rtv, CG11999, pav, CG2124, Lrrk, put, CG11456, CG33169, CG5776,
CG30183, CG6231, Tdrd3, ttv, mlt, bab1, aurA, Npc2a, twit, NfI, Gnf1, Recs1, Nep2, CG1946, CG13326, Rlb1, SmD3, ND-20, dachs, IRSp53, dsd, Galk, aos, sgll, Fim,
CG4066, CG12853, Rcd-1, CG1695, Cpr50Cb, GstZ1, Diedel, svr, simj, fray, Tollo, CG9471, CG33017, H, CG10347, CG8046, CG10903, CG34115, arg, Pax, CG5004, kni, CG6550, Txl, Sin1,
CG5958, sgg, Ak3, Sox14, Cbl, CG12895, Vps60, CG10333, CG14618, Prx4, nsr, FBgn0267727, peg, wge, otu, vih, CG12321, Cyp9h1, dome, Ugt36D1, Hsc70-3, mRpS14, CR10102, CG9008, Irbp18,
RpL4, Gip, lncRNA:CR32582, cyr, CG8004, shi, eater, CG42288, CG30016, CG4467, PolZ2, CysRS, Yod1, CASK, CG8326, CG6928, insv, beta-PheRS, CG3163, Vha100-1, CG3534, CG43347, Hsdl2, CG4210, tok,
CG13101, CG9166, Rbp1, Chrac-16, inv, FBgn0035411, CG6686, bmm, Cyp317a1, CG3735, rush, egh, CG8929, cold, Marf, CG8343, CG15365, CG1523, CG5608, EndoA, ash2, Sr-CIII, CG17652, enc, mus101,
TRAM, CG1888, CG33155, CG3376, CG14696, Nelf-A, CG5445, mago, Brca2, CkIIbeta, CG17224, RpL37-1, CG34347, Cfp1, CG11927, CG3880, RpS23, CG5953, CG32032, CG4098, RpLP2, CG5388, Arp3, CG14269, CG30148,
CG15879, FBgn0261381, CG10466, CG11151, Tsp42En, Pngl, Kpc1, Cul3, sens-2, sdt, Aptx, Tbc1d15-17, MED25, CG33995, ana1, CG7744, bdg, CG1299, CG14408, rump, rgr, Zdhhc8, moody, Cyt-c1, pros,
Asap, CG2931, CG42556, CG33695, Usp39, FBgn0010812, oc, dpr13, ps, Sec10, mRpL22, Npc2g, Tep4, net, CG5447, CG32727, CG14710, Rab5, Chc, Epp, CG14088, CG15861, Nmt, Tnpo-SR, Myo61F,
Kul, CG11069, Acbp3, rhea, CG18547, CG5065, Rev1, pyr, CG13151, CG13630, CG17646, Cypl, nes, pira, CG4199, ringer, CG1812, Cyp4d20, CG12224, Dlc90F, Tim17a1, CG3149, Stacl, Zip71B, Map60,
Atg5, Cyp6a20, Kap-alpha3, CG14196, CG12851, CG14903, slgA, CtsK1, tal-AA, CG34015, fz, CG6664, CG14238, CG9168, CG8788, B4, PGRP-LD, FBgn0032679, MED22, Orc6, Zpr1, stg, O-fut2, Dhpr, Fbxl7,
mthl2, dj-1beta, lncRNA:CR31647, CG3168, CG11737, sdk, CG4646, EloB, alpha-Man-Ia, Targ3, wdp, CG7135, SCCRO4, RhoL, Cyp12e1, RIC-3, Cdc50, CG13476, CG11110, CG42566, CG32984, CG10026, orb, Nup35, Galphai,
Usp32, Myt1, not, CG30389, Df31, Atpalpha, SLC5A11, CG42372, Mlp84B, Alg14, MsR1, CG10646, raptor, Pep, CG5934, Tango5, Abp1, Cox11, CG12948, CG13004, CG6770, CG5793, CG30496, Rhau, FBgn0037010,
CG9855, Mec2, Dpp10, Zw, Cys, Ant2, heph, fwe, CG9044, betaGlu, mbl, Hsp70Bbb, cer, PGRP-LE, alpha-Est7, eIF3l, CG8671, CG5033, CG13796, Elp5, capu, spdo, CG2247, Spt5, CG17746,
Sobp, Hph, Nup188, Prp38, ACXD, CG14759, vsg, CG6867, RhoGAP19D, CG33307, CG17760, AQP, CG11756, FeCH, CG32176, qkr54B, CG7220, CG7655, nej, Ptp61F, CG10916, FucT6, squ, CG4174, Col4a1,
CG7071, MED20, CG7213, CG42637, Tfb5, Fign, CG16952, magu, pdm2, Tm1, Vrp1, YME1L, drl, TTLL3A, tim, Gli, run, CG30184, CAH7, CheB38b, Pdk, CG8892, Lst8, CG3662, Arpc1,
AnxB11, CG15312, kon, Pp4-19C, comm2, Rab2, GlcAT-S, qsm, rdgBbeta, mthl1, Eogt, Tengl1, sano, ATPsynE, Ggamma30A, CG12560, CG4612, Mef2, CG32845, tgo, mRpL17, Trf2, CG4041, CG7231, trus,
CG14795, Rbp9, Pkg21D, raw, CG3860, Cam, Smurf, PIG-H, CG8617, CG7829, CG12914, park, wbl, CG13239, Gp93, CG9281, CG1620, RhoGAP1A, eIF5, Fbxl4, Gug, CG7900, Pis, mub, Drsl5,
Prosalpha2, CG3803, lncRNA:CR34046, nocte, msi, cac, CG3368, Pur-alpha, PolZ1, Tbc1d22, CG32112, CG10307, crim, CG8306, Vsp37A, emb, CG12702, Past1, CG1737, CG31633, Obp69a, sm, RpL37A, CG31778, mod(mdg4),
fy, Dhdds, CG12355, CG32795, CG17816, Sbds, Ser, FBgn0259234, PDZ-GEF, CG14100, Sirt4, Sfxn1-3, CG1354, CG5114, CG9175, galene, X11Lbeta, fsd, pan, eIF4H1, Inos, CG7102, CG33111, PolE4, SK,
ham, SREBP, CG9875, CG4259, cav, CG30196, CG1927, CG8366, idc, CG12024, Vinc, MTPAP, CG4313, pen-2, Dera, Atg17, CG1463, sel, Dysb, Vago, bou, CG10527, CG1902, Taf2, insb,
Brd, CG10311, Nprl3, FBgn0013984, CG10877, CG18622, Syp, CG2059, CG31809, mRpL37, jim, CG2790, Hira, CG10353, CG6195, trbl, Clk, CG7768, mst, nAChRbeta2, p130CAS, CG5321, mthl5, CG1529, CG3651,
Nle, CG12091, cpa, Got2, mEFTs, saturn, Rb97D, CG5281, amn, Csgalnact, CG42489, fand, CG1532, knk, bbg, icln, p120ctn, CG4281, Spn42De, CG8066, Nop17l, rpk, CG10862, CG43689, CG13380,
bowl, MBD-like, FBgn0025687, Epac, stc, Cp36, coro, RpS26, Axud1, fs(1)N, COX7AL2, Fas3, CG14275, Marc, Pgant9, kar, Atg16, CG1317, sc, ZnT77C, CG34310, Nprl2, CG4596, CG13694, DnaJ-1,
CG7029, HPS4, Acp32CD, CG31743, CG7275, Tsp42Ej, Septin2, Pif1B, spirit, Swip-1, Neurochondrin, CG10731, sordd2, Ptp10D, rdgA, klg, grim, Sply, CG13014, cv-d, RpL30, CG15082, S6k, CalpA, CG34007,
Kap3, CG12769, CG2818, Cda5, CG4278, Idgf1, frc, rst, Oga, Sbf, Nepl16, dgt6, CG9072, GstE10, aph-1, CG5162, syd, Usp30, LanB1, gzl, udt, mms4, ova, CG2641, SelG,
Orct, Smyd4-3, CG12507, FBgn0259700, Klf15, CG15506, MtnA, numb, Msp300, CG11141, l(1)G0196, unc-119, Rtel1, Nlg4, CG1792, CG31522, edin, mRpS18A, Ddx56, l(1)G0004, CG9426, c12.2, mad2, UQCR-11L, FBgn0036125,
CG11413, Pi3K68D, Trpml, CG6356, Roe1, senju, wts, Hsp70Ba, Non2, Indy, AnxB9, CG6171, by, CG6650, ctp, ase, gcm2, HnRNP-K, Dh44-R2, CG33120, asf1, CG34367, Alg10, Cds, FBgn0038421,
FucTA, Npc1b, GstD9, FBgn0261353, Nemp, CG42365, Sptr, CG13920, CtsL2, Cyp310a1, chic, CG42324, SppL, Rac2, CG1275, CG5808, shn, CG14441, Polr3C, Prx2, RpS3A, su(sable), Pif1A, CG15701, Pdk1,
CG2310, AttD, Ugt304A1, dpr18, CG32428, EMRE, FBgn0028974, CG13707, PH4alphaSG1, ATPsyndelta, CG5254, Uck, GckIII, hd, CG33969, PGRP-LA, BTBD9, CG9586, Larp4B, CG11975, CG42272, vir, CG6225, wun, Cadps,
Hyls1, CG17754, ArfGAP1, cana, FBgn0010575, shrb, Rpn6, Nagk, dl, Mad, Cyp4e1, CG10165, RhoGEF2, CG4213, sll, CG11586, FBgn0259822, CG14855, CG42268, mfas, CG6788, CG12576, AhcyL1, Ald1, CG11357,
IntS6, pug, crc, par-6, CG5611, CG4101, NitFhit, Gdap2, TAF1C-like, Spps, CG17493, betaNACtes2, Tpt, vri, Der-1, Corin, Ziz, mei-218, PIG-M, CG8677, jbug, Myo28B1, Fa2h, Dcps, Sik3,
RpS14a, Fkbp12, Cbp20, jigr1, CG33109, atos, Dnali1, cactin, PXo, CG2519, Use1, CG14966, Orai, lolal, RecQ5, CG32462, CG12010, jvl, Kaz, CG8501, CG33096, Sur-8, CG10163, CG30369, kuk,
AOX3, rictor, dsx, tapas, CG33107, mip120, Plp, CG30100, CG7458, CG32486, Btk, CG15814, FBgn0019947, FBgn0031464, sle, CG15111, CG17834, CG3655, morgue, AMPKalpha, RpL18, Kif3C, Shmt, tsu, CG4239,
pyd3, FBgn0266421, CG8349, bap, Pdha, beta-Spec, slou, CycY, Cyp9f2, aft, CG32379, CG3358, Mlc1, tefu, CG6878, sip3, Tsp68C, Apc, sens, CG7607, CG7560, bon, beat-Ia, CG12581, OtopLa,
RhoGAP93B, HmgZ, CG5104, Klp10A, CG34325, Hmr, CCAP, GstD3, sli, CG34263, Ndg, FBgn0001981, GluProRS, Ppt1, PGRP-LC, hiw, CG8468, CG8036, mRpL16, Adgf-D, otk2, hng2, CG9372, CG8500, PAN3,
CG42240, AcCoAS, CG12118, CG3226, CG14566, Crtc, Picot, CG11779, ewg, nord, dre4, ash1, Lac, Khc, spartin, mthl3, Rpn7, Fs(2)Ket, Clamp, norpA, CG10137, bocks, CG32639, Not1, bif,
DIP-beta, FBgn0026370, DCTN3-p24, Usp1, CG11398, Ssk, hdly, CG31612, mRpL40, lwr, Ndae1, Spn42Dd, CG42337, Acox57D-d, CG14641, fz4, CG12531, CG30403, CG42363, pad, upSET, Hipk, CG32280, GstE8, Tudor-SN,
RpS20, Dd, CG6418, Sting, CG13609, FoxL1, CG7849, mRpL43, Nmda1, CG13097, BI-1, Mitf, CG2321, CG42615, Gk1, CG13252, tkv, CG4733, Nelf-E, CG33679, CG1971, Tsp42Ea, CG16713, CG4360, Mrtf,
csw, CG13458, nuf, Mtap, CG6012, CG10936, SCCRO3, CG16959, wrd, Cdep, Daxx, klu, LanA, Pat1, lqf, MED6, CG12065, Sp1, PIG-T, disco, MED7, nopo, Smug, Adk3, faf,
eIF3d1, Rabex-5, GstD2, mim, corto, GstD1, CG18259, Set8, Rrp42, CG12301, Patr-1, CG44325, fd96Ca, cbc, Membrin, tei, GstD8, Faf2, ND-30, Npc2b, pigs, se, CG2691, MAN1, Nt5b,
Pdp, Su(dx), CG6693, CG10516, CG5171, rut, Shal, CG34348, Naus, CG12093, CG30010, Decay, Arp2, htl, Syt1, fry, Tsp39D, Bbd, bin, svp, Mal-A5, mxt, CG2258, Hmgs, CG31904,
CG34331, Naglu, NANS, Nup133, WDR79, Su(H), Reg-2, ATP8B, shep, Atg1, Buffy, Idgf4, Fatp1, CG2765, CG13073, Rbp1-like, CG6051, Set, E(spl)m7-HLH, Moca-cyp, cindr, Ugt35B1, Arp8, Gdh, CG33773,
CG34283, Rrp47, Antp, lsn, Nipsnap, Tom70, Elp6, CG32313, CG14050, dmGlut, Brr2, mgl, Hmt4-20, inc, Vps16B, Traf4, CG5455, Arc1, Tmtc2, CG11655, rost, GCS2alpha, spoon, Dad1, gish,
Nrx-IV, Cirl, CG8586, CG31195, CG17068, RAF2, dnc, cad, Dhx15, TfIIFbeta, JhI-26, salm, gsb, CG14220, CG42395, arr, dco, CG31683, Grip84, Nlp, ATP7, bsk, CG16756, CG18598, CG15439,
CG33226, CG9503, beat-IIIc, CG9518, CG14563, Papss, FBgn0033059, Rel, HemK2, tty, eIF3j, RpS25, SCAP, Ltn1, CG31688, Coq4, spi, Hr51, psidin, Tsp42Eq, wapl, RpS2, fzr, Lapsyn, CG11815,
mtTFB2, CG31139, bs, IFT46, Tsf2, Fili, TTLL4A, PIG-A, twi, PolH, CG10694, bin3, Rpt2, Orp8, Sfp24C1, FBgn0262742, Dpm2, CG10616, CG13334, ras, CG42700, CG18265, CG4230, CG33298, dyw,
mthl9, CG44774, Gdi, CG15019, CG14229, CG4615, SNF4Agamma, Ndfip, Axn, Phae2, janA, Naa40, CG10126, CG1146, CG9330, Cyp6d5, CG4627, pkaap, CG3184, RpS28b, Cdc42, CG9917, ara, swi2, CG10171,
CG31445, Gapvd1, eys, RpL18A, CG16782, Dg, CG17233, Diap1, Rift, galectin, CG4049, Drice, Tsc1, Cyp6a9, CG5151, Kat60, HBS1, hrg, Tsen34, smog, CG1371, CG5214, Tom, Dlip2, Chchd2,
spir, DCTN5-p25, Prp16, Shc, Nadk1a, pip, CG17321, CG9095, Cks85A, CG14270, CG14132, Oat, MCTS1, CG11269, Usp8, Tsp42El, Ubc6, CG5961, PPP4R2r, FBgn0037744, phr, Sps1, CG30195, Rcd4, CG18536,
FBgn0032915, CG32240, Csp, Oxp, slp1, Tsp5D, upd1, GstD10, CG4045, CG2865, hebe, wrapper, hdm, CG10669, Strn-Mlck, Ugt37C2, E(spl)m3-HLH, Tsr1, blp, CG4793, Ctr1B, CG14502, CG5250, CG34054, Taf5,
Urod, CG11425, Oscillin, Polr1E, CG34002, Rap1, CG18766, CG12099, ush, alphaSnap, CNPYb, l(2)k10201, jing, eIF4E3, foi, erm, CG30203, r2d2, Cog3, CG14411, CG12096, CG32532, FBgn0038220, l(3)neo43, CG7985,
wun2, app, p38b, CG31301, mam, CG4853, GC, Nepl18, CG2938, sn, Hs3st-B, bab2, PNUTS, CG7514, CG12863, Vti1a, jdp, CG12693, CG42673, CG2126, kmr, CAH1, Skel, ValRS, wech,
FBgn0025683, santa-maria, nec, CG5937, kuz, CG10462, CG1090, CG14286, Ssdp, Bin1, CG14669, side-VIII, Dic1, CG10914, 5-HT7, Teh1, Usp20-33, sd, mdu, CG7126, Exo84, spdi, Cyp6a8, CG31098, l(3)87Df,
CG11983, FBgn0036998, lush, comm, Inx3, CG18747, C1GalTA, Gk2, COX6B, stx, pb, Tpst, asRNA:CR17025, CG9062, CG32813, Lerp, lectin-37Da, ND-MWFE, Rab39, CG10433, CG5910, Cyp6d2, CG11436, CG2006, elav,
Lrr47, FBgn0035987, sky, Alg1, RASSF8, CG13445, CG32115, CG5087, klar, ppl, Mipp1, sstn, ens, tral, CG42588, CG13516, CG17666, Dora, HDAC1, BuGZ, CG9853, Kdm4B, CG31635, CkIIalpha-i1, CG14657,
CG33798, Rab35, Or71a, eIF2Bdelta, slo, CG6891, Drak, CG14491, CG5731, Arf1, CG15533, maf-S, rau, mkg-p, REG, dpr10, CG13631, RhoGEF4, Dhod, CG42327, e(r), Nuak, CG33523, Cpr51A, CG10405,
Ada, FBgn0052226, ZnT86D, RpL29, Gr9a, unpg, zfh2, CAP, CG13623, DUBAI, Karl, RpS17, Pfk, mIF2, CG31957, D, FBgn0019886, Nf-YC, Eip78C, CG1943, fh, CG33460, Pus1, narya, Rab8,
CG3556, CG6845, fend, Cdc14, GILT1, Mal-B2, Nhe1, CG9919, CG34174, FBgn0003887, EMC2A, CG11980, fal, nwk, CG2225, CG10934, Sf3a1, Lpin, metro, Cyp6v1, CG31122, Tim8, CG12115, capt, CG3156,
CG11905, PolA1, CG12716, Septin4, RpL3, Agpat1, Gss1, trsn, ArgRS, CG13362, CG1640, CG3036, Med, Mtl, Spn43Aa, lz, CG12811, Tl, SmE, lbe, Cnx99A, flw, CG15425, CG2701, Awh,
CG17124, Sas10, CG1273, Su(z)12, dpr6, CG4658, BOD1, RasGAP1, CG8841, Fatp3, Zasp52, Nnf1a, CG4949, CG10286, Dci, Vav, Cat, uif, Srp54, CG6005, Mocs1, CG6665, CG1662, CG12075, pum,
CG1636, Pink1, Usp7, SLIRP1, CG11164, CG18596, Gnpnat, Parg, Zip89B, Hus1-like, Acn, Swim, TyrRS, CG3597, E(spl)mgamma-HLH, CG8607, nxf2, Dlish, CG4020, St3, tinc, Phyhd1, Tep2, Rpp21, Dip-B,
CG33932, CG15387, DPCoAC, Tengl3, tos, Idgf3, mirr, alpha-Man-IIa, AspRS, CG7789, FBgn0261593, DCTN1-p150, dar1, Pex6, Ubi-p63E, dysf, IntS12, CG4991, CG5068, Elba2, Vps39, Gycalpha99B, Es2, rg, mge,
CG13124, CG12056, Dup99B, Dpm1, CG33647, CG1998, Task7, Blos4, PpV, Sara, NimC3, Br140, trio, CG14314, Deaf1, CG33080, CG11970, Bap170, Ids, CG5757, LpR2, Su(Tpl), CG15247, Sans, CG12605,
FBgn0014002, Drep1, cag, RhoU, mu2, CG8360, CG42671, CG10211, CG12713, Reph, CG9953, Invadolysin, CG17059, Dsp1, tai, RpLP0, cpb, Ugalt, RanBPM, GlcT, CG4377, CG3071, Frl, CG8547, Droj2,
Usp47, EcR, CG11811, CG12204, cup, Muted, CAHbeta, emp, CG14722, Rad51D, FBgn0265988, CG5697, CG15760, CG3097, CG4404, Prim1, CG6984, Cad74A, CG6961, U2A, CG9992, NetB, mid, ebd1, CG10324,
Cyt-c-d, PGAP2, CG12909, CG32459, Akr1B, CG9588, Dhit, CG3823, CG3527, lncRNA:CR31781, APP-BP1, dgrn, dve, Las, btz, CG7755, CG9399, CG8312, Tep3, CG6972, grn, Cad99C, qkr58E-3, ERp60, Fhos,
FBgn0037636, wkd, CG15406, CG32318, CG30159, UGP, DIP-theta, pcx, RyR, Baldspot, FBgn0262511, CG11241, Obp47b, rudhira, cue, crol, Syb, Gyc89Db, kin17, CG13218, pll, Syn1, Josd, CG3634, Rack1,
CG13204, Atg18b, CG2875, smash, stv, CG11426, Prosbeta1, CG2267, CG5273, Sema1b, Tnks, SMSr, Cyp18a1, RpL34a, CG10803, CG11275, DENR, CG31076, AlaRS-m, TfAP-2, Elp2, CG7166, spz, Ssadh, CG1628,
Sws1, wdn, CG31510, CG12071, CG32625, Tcs1, KCNQ, CG3679, mei-217, Stim, Drsl6, Wnt2, Ipk2, OdsH, Hasp, DCTN6-p27, CG6695, Ugt37D1, Hao, Ccdc58, for, zormin, Tret1-2, CG9743, BthD,
meigo, CG1607, CG4338, Oseg5, mino, CG9098, Prx6b, spas, ttk, PolQ, Fas2, Sgsh, CG14074, PsGEF, CG13168, G9a, CG8097, CG8170, CG34417, FBgn0028665, CG4293, btsz, Sema2a, Trf, snz,
CG12446, CG15458, larp, CG18577, EDTP, CCT3, CG8180, CG11791, Caf1-105, Ankle2, tfc, Gr59e, Irk2, ZnT41F, PK1-R, CG42260, Gr32a, Pu, Hs6st, CG7728, Cchl, CG9664, D2hgdh, CG14043, car,
CG5568, JMJD4, CG34116, CG42542, wnd, CG31710, CCT4, Nrd1, Cyp12b2, Esyt2, Rph, yellow-f, fbl, Dpm3, Ugt302C1, CG11808, tio, Vdup1, CG10062, CG12608, Sc2, CG11899, Reck, EMC1, CG11590,
CG14834, CG10576, CG15734, CG14818, CD98hc, atl, CG14787, CG32104, Mgat2, okr, Rrp4, CG8750, Socs16D, FBgn0027885, Nepl4, Bap60, pirk, flfl, CG18304, Tnpo, CR15345, CG9737, Mpcp2, POLDIP2, tara,
ph-p, scramb1, ND-24, Ras85D, l(2)k01209, pippin, Poxm, p38a, meso18E, ND-MNLL, swa, CG32137, Mctp, CG17141, Egfr, Vps50, CG9164, Sec5, SerRS-m, Arc2, wcy, CG3829, Bsg, lbm, CG15717,
Art8, Jhbp6, Rab4, Fit2, JIL-1, Nak, CG6294, CG12081, fd96Cb, Prosbeta2, ken, pho, CkIIalpha-i3, mfr, CG11504, H15, l(2)03659, FoxK, Vha100-2, CG31815, CG7276, CG9689, Mnn1, CRAT, Coq6,
bchs, Cdk12, sim, MRG15, Cyp4p3, dock, Plc21C, CG9205, pck, chrb, CG13575, l(3)L1231, CG42465, CG33964, rols, dob, Treh, CG31673, CG17601, CG7564, CatB, xit, lmgB, CG9727, ghi,
Mocs2B, CG7378, sqz, mRpL44, CG5726, pix, Idua, corn, CG5986, r-l, Pc, msn, Pmm2, Hecw, CG9662, dib, CG3862, CG13531, CG31922, Tom7, CG16717, rdog, Ctu2, Hsp110, CG32856,
Ance-5, CG7328, Suv3, CG1360, G6P, Ype, EMC2B, TH1, tex, CG2004, CG13751, Osi24, MED9, Ypel, kay, Mur82C, CG31559, CG6425, ptc, TTLL15, aralar1, CG15912, stet, Lamtor2, Calr,
Sox21b, CG12880, CG7860, Roc2, Pak, CG14339, CG8372, CG1231, Cad96Ca, Dop2R, Kank, CG6583, scrt, eya, Sas-4, Phae1, CG8149, sv, Vang, CG8379, CG7368, CG8079, Alk, mas, CG8172,
CG1806, HUWE1, Pp2A-29B, CG3909, Chi, GILT2, Flad1, Rheb, CG10874

Targets from modENCODE-24-JAN-11,REDfly-18-JAN-11 (10):
Hsp26 Trl tll alphaTub84B Ubx Hsp70Ab dpp Eip74EF Kr Adh
